Landscape of USP7 targets and modes of action.(a) The USP7–MDM2–p53 axis
Nuclear deubiquitination in the spotlight: the multifaceted nature of USP7 biology in disease. Radhika Rawat, et al. Curr Opin Cell Biol. ;58:85-94. PMC6986459, Figure 1

Landscape of USP7 targets and modes of action.(a) The USP7–MDM2–p53 axis. Under unstressed conditions, USP7 stabilizes MDM2, resulting in p53 turnover [,]. Upon cell stress, guanosine monophosphate synthetase (GMPS) and TRIM21 dissociate in the cytoplasm, resulting in GMPS translocation to the nucleus [], where it disrupts the interaction between USP7 and MDM2. GMPS displaces MDM2 in the USP7–MDM2–P53 complex and allosterically activates USP7. This activation both upregulates USP7’s deubiquitinase activity and prompts USP7 to ‘switch’ from deubiquitinating MDM2 to deubiquitinating, and thus stabilizing, p53 [].(b) USP7 regulates transcription factors. When reversing polyubiquitination, USP7 confers stability. USP7 binds to the androgen receptor (AR), and upon stimulation with androgens, allows AR to bind DNA in prostate cancer []. USP7 also deubiquitinates NOTCH1, stabilizing it and activating the NOTCH pathway. Similarly, USP7 stabilizes many other transcription factors including N-myc in neuroblastoma [], c-Myc in neural stem cell fate specification [], FoxP3 to maintain T-regulatory cell function [], β-catenin for Wnt activation in colorectal cancer [], and NF-κB [] and its modulator NEK2 []. Separately, USP7’s reversal of monoubiquitination controls the activity of transcription factors through nuclear exclusion, notably for FOXO4 [] and PTEN [].

Possible Homo sapiens genes, matched automatically to the figure's text: USP7, TRIM21, MDM2, AR, GMPS, FOXO4, PTEN, NOTCH1
